prephenate + S-adenosyl-L-methionine = carboxy-S-adenosyl-L-methionine + 3-phenylpyruvate + H2O
Rhea reaction RHEA:51692

Left side:
- prephenate [(1s,4s)-prephenate(2−)]: CHEBI:29934; formula C10H8O6, charge -2; SMILES O=C([O-])C(=O)C[C@]1(C(=O)[O-])C=C[C@@H](O)C=C1
- S-adenosyl-L-methionine [S-adenosyl-L-methionine zwitterion]: CHEBI:59789; formula C15H23N6O5S, charge 1; SMILES C[S+](CC[C@H]([NH3+])C(=O)[O-])C[C@H]1O[C@@H](n2cnc3c(N)ncnc32)[C@H](O)[C@@H]1O
Right side:
- carboxy-S-adenosyl-L-methionine [S-adenosyl-S-carboxymethyl-L-homocysteine dizwitterion]: CHEBI:134278; formula C16H22N6O7S, charge 0; SMILES Nc1ncnc2c1ncn2[C@@H]1O[C@H](C[S+](CC[C@H]([NH3+])C(=O)[O-])CC(=O)[O-])[C@@H](O)[C@H]1O
- 3-phenylpyruvate [keto-phenylpyruvate]: CHEBI:18005; formula C9H7O3, charge -1; SMILES O=C([O-])C(=O)Cc1ccccc1
- H2O [water]: CHEBI:15377; formula H2O, charge 0; SMILES O
Reaction SMILES (left to right): [H][C@]1(O)C=C[C@@](CC(=O)C(=O)[O-])(C(=O)[O-])C=C1.C[S+](CC[C@H]([NH3+])C(=O)[O-])C[C@H]1O[C@@H](N2C=NC3=C2N=CN=C3N)[C@H](O)[C@@H]1O>>NC1=NC=NC2=C1N=CN2[C@@H]1O[C@H](C[S+](CC[C@H]([NH3+])C(=O)[O-])CC(=O)[O-])[C@@H](O)[C@H]1O.O=C([O-])C(=O)CC1=CC=CC=C1.[H]O[H]
Status: approved, chemically balanced.
Cross-references: EcoCyc RXN0-7066; MetaCyc RXN0-7066

Enzymes curated in Swiss-Prot (184 proteins, 182 organisms):
- Escherichia coli (strain K12): cmoA, Carboxy-S-adenosyl-L-methionine synthase (P76290; experimental; PMID:23676670)
- Actinobacillus pleuropneumoniae serotype 3 (strain JL03): cmoA, Carboxy-S-adenosyl-L-methionine synthase (B0BP33; by sequence model)
- Actinobacillus pleuropneumoniae serotype 5b (strain L20): cmoA, Carboxy-S-adenosyl-L-methionine synthase (A3N0B6; by sequence model)
- Actinobacillus pleuropneumoniae serotype 7 (strain AP76): cmoA, Carboxy-S-adenosyl-L-methionine synthase (B3GXJ0; by sequence model)
- Actinobacillus succinogenes (strain ATCC 55618 / DSM 22257 / CCUG 43843 / 130Z): cmoA, Carboxy-S-adenosyl-L-methionine synthase (A6VQB0; by sequence model)
- Aeromonas hydrophila subsp. hydrophila (strain ATCC 7966 / DSM 30187 / BCRC 13018 / CCUG 14551 / JCM 1027 / KCTC 2358 / NCIMB 9240 / NCTC 8049): cmoA, Carboxy-S-adenosyl-L-methionine synthase (A0KIF6; by sequence model)
- Aeromonas salmonicida (strain A449): cmoA, Carboxy-S-adenosyl-L-methionine synthase (A4SPN7; by sequence model)
- Alcanivorax borkumensis (strain ATCC 700651 / DSM 11573 / NCIMB 13689 / SK2): cmoA, Carboxy-S-adenosyl-L-methionine synthase (Q0VQX7; by sequence model)
- Aliarcobacter butzleri (strain RM4018) (Arcobacter butzleri): cmoA, Carboxy-S-adenosyl-L-methionine synthase (A8EVV4; by sequence model)
- Aliivibrio fischeri (strain ATCC 700601 / ES114) (Vibrio fischeri): cmoA, Carboxy-S-adenosyl-L-methionine synthase (Q5E6A3; by sequence model)
- Aliivibrio fischeri (strain MJ11) (Vibrio fischeri): cmoA, Carboxy-S-adenosyl-L-methionine synthase (B5FCP8; by sequence model)
- Aliivibrio salmonicida (strain LFI1238) (Vibrio salmonicida (strain LFI1238)): cmoA, Carboxy-S-adenosyl-L-methionine synthase (B6EGJ0; by sequence model)
- Alteromonas mediterranea (strain DSM 17117 / CIP 110805 / LMG 28347 / Deep ecotype): cmoA, Carboxy-S-adenosyl-L-methionine synthase (B4S0J8; by sequence model)
- Azotobacter vinelandii (strain DJ / ATCC BAA-1303): cmoA, Carboxy-S-adenosyl-L-methionine synthase (C1DQT0; by sequence model)
- Campylobacter concisus (strain 13826): cmoA, Carboxy-S-adenosyl-L-methionine synthase (A7ZED5; by sequence model)
- Campylobacter curvus (strain 525.92): cmoA, Carboxy-S-adenosyl-L-methionine synthase (A7GXS7; by sequence model)
- Campylobacter fetus subsp. fetus (strain 82-40): cmoA, Carboxy-S-adenosyl-L-methionine synthase (A0RPY4; by sequence model)
- Campylobacter hominis (strain ATCC BAA-381 / DSM 21671 / CCUG 45161 / LMG 19568 / NCTC 13146 / CH001A): cmoA, Carboxy-S-adenosyl-L-methionine synthase (A7I232; by sequence model)
- Campylobacter jejuni (strain RM1221): cmoA, Carboxy-S-adenosyl-L-methionine synthase (Q5HVI0; by sequence model)
- Campylobacter jejuni subsp. doylei (strain ATCC BAA-1458 / RM4099 / 269.97): cmoA, Carboxy-S-adenosyl-L-methionine synthase (A7H3U1; by sequence model)
- Campylobacter jejuni subsp. jejuni serotype O:2 (strain ATCC 700819 / NCTC 11168): cmoA, Carboxy-S-adenosyl-L-methionine synthase (Q0PAS7; by sequence model)
- Campylobacter jejuni subsp. jejuni serotype O:23/36 (strain 81-176): cmoA, Carboxy-S-adenosyl-L-methionine synthase (A1VYV0; by sequence model)
- Campylobacter jejuni subsp. jejuni serotype O:6 (strain 81116 / NCTC 11828): cmoA, Carboxy-S-adenosyl-L-methionine synthase (A8FL14; by sequence model)
- Campylobacter lari (strain RM2100 / D67 / ATCC BAA-1060): cmoA, Carboxy-S-adenosyl-L-methionine synthase (B9KG20; by sequence model)
- Cellvibrio japonicus (strain Ueda107) (Pseudomonas fluorescens subsp. cellulosa): cmoA, Carboxy-S-adenosyl-L-methionine synthase (B3PFU2; by sequence model)
- Chromohalobacter israelensis (strain ATCC BAA-138 / DSM 3043 / CIP 106854 / NCIMB 13768 / 1H11) (Chromohalobacter salexigens): cmoA, Carboxy-S-adenosyl-L-methionine synthase (Q1QUG4; by sequence model)
- Citrifermentans bemidjiense (strain ATCC BAA-1014 / DSM 16622 / JCM 12645 / Bem) (Geobacter bemidjiensis): cmoA, Carboxy-S-adenosyl-L-methionine synthase (B5EIQ7; by sequence model)
- Citrobacter koseri (strain ATCC BAA-895 / CDC 4225-83 / SGSC4696): cmoA, Carboxy-S-adenosyl-L-methionine synthase (A8AFH1; by sequence model)
- Colwellia psychrerythraea (strain 34H / ATCC BAA-681) (Vibrio psychroerythus): cmoA, Carboxy-S-adenosyl-L-methionine synthase (Q483C9; by sequence model)
- Cronobacter sakazakii (strain ATCC BAA-894) (Enterobacter sakazakii): cmoA, Carboxy-S-adenosyl-L-methionine synthase (A7MEB1; by sequence model)
- Desulforapulum autotrophicum (strain ATCC 43914 / DSM 3382 / VKM B-1955 / HRM2) (Desulfobacterium autotrophicum): cmoA, Carboxy-S-adenosyl-L-methionine synthase (C0QJG8; by sequence model)
- Desulfotalea psychrophila (strain LSv54 / DSM 12343): cmoA, Carboxy-S-adenosyl-L-methionine synthase (Q6AIL1; by sequence model)
- Dichelobacter nodosus (strain VCS1703A): cmoA, Carboxy-S-adenosyl-L-methionine synthase (A5EVQ4; by sequence model)
- Ectopseudomonas mendocina (strain ymp) (Pseudomonas mendocina): cmoA, Carboxy-S-adenosyl-L-methionine synthase (A4XSD1; by sequence model)
- Enterobacter sp. (strain 638): cmoA, Carboxy-S-adenosyl-L-methionine synthase (A4WBM7; by sequence model)
- Erwinia tasmaniensis (strain DSM 17950 / CFBP 7177 / CIP 109463 / NCPPB 4357 / Et1/99): cmoA, Carboxy-S-adenosyl-L-methionine synthase (B2VJC2; by sequence model)
- Escherichia coli (strain 55989 / EAEC): cmoA, Carboxy-S-adenosyl-L-methionine synthase (B7L7S3; by sequence model)
- Escherichia coli (strain ATCC 8739 / DSM 1576 / NBRC 3972 / NCIMB 8545 / WDCM 00012 / Crooks): cmoA, Carboxy-S-adenosyl-L-methionine synthase (B1J0L8; by sequence model)
- Escherichia coli (strain K12 / DH10B): cmoA, Carboxy-S-adenosyl-L-methionine synthase (B1XHD8; by sequence model)
- Escherichia coli (strain K12 / MC4100 / BW2952): cmoA, Carboxy-S-adenosyl-L-methionine synthase (C4ZQF4; by sequence model)
- Escherichia coli (strain SE11): cmoA, Carboxy-S-adenosyl-L-methionine synthase (B6I1E8; by sequence model)
- Escherichia coli (strain SMS-3-5 / SECEC): cmoA, Carboxy-S-adenosyl-L-methionine synthase (B1LD01; by sequence model)
- Escherichia coli (strain UTI89 / UPEC): cmoA, Carboxy-S-adenosyl-L-methionine synthase (Q1RAR4; by sequence model)
- Escherichia coli O127:H6 (strain E2348/69 / EPEC): cmoA, Carboxy-S-adenosyl-L-methionine synthase (B7USP7; by sequence model)
- Escherichia coli O139:H28 (strain E24377A / ETEC): cmoA, Carboxy-S-adenosyl-L-methionine synthase (A7ZMZ5; by sequence model)
- Escherichia coli O157:H7: cmoA, Carboxy-S-adenosyl-L-methionine synthase (Q8XCH6; by sequence model)
- Escherichia coli O157:H7 (strain EC4115 / EHEC): cmoA, Carboxy-S-adenosyl-L-methionine synthase (B5YR15; by sequence model)
- Escherichia coli O17:K52:H18 (strain UMN026 / ExPEC): cmoA, Carboxy-S-adenosyl-L-methionine synthase (B7NBM1; by sequence model)
- Escherichia coli O1:K1 / APEC: cmoA, Carboxy-S-adenosyl-L-methionine synthase (A1AC31; by sequence model)
- Escherichia coli O45:K1 (strain S88 / ExPEC): cmoA, Carboxy-S-adenosyl-L-methionine synthase (B7MBS9; by sequence model)
- Escherichia coli O6:H1 (strain CFT073 / ATCC 700928 / UPEC): cmoA, Carboxy-S-adenosyl-L-methionine synthase (Q8FGQ6; by sequence model)
- Escherichia coli O6:K15:H31 (strain 536 / UPEC): cmoA, Carboxy-S-adenosyl-L-methionine synthase (Q0TGW2; by sequence model)
- Escherichia coli O7:K1 (strain IAI39 / ExPEC): cmoA, Carboxy-S-adenosyl-L-methionine synthase (B7NS48; by sequence model)
- Escherichia coli O8 (strain IAI1): cmoA, Carboxy-S-adenosyl-L-methionine synthase (B7M2G1; by sequence model)
- Escherichia coli O81 (strain ED1a): cmoA, Carboxy-S-adenosyl-L-methionine synthase (B7MW64; by sequence model)
- Escherichia coli O9:H4 (strain HS): cmoA, Carboxy-S-adenosyl-L-methionine synthase (A8A171; by sequence model)
- Escherichia fergusonii (strain ATCC 35469 / DSM 13698 / CCUG 18766 / IAM 14443 / JCM 21226 / LMG 7866 / NBRC 102419 / NCTC 12128 / CDC 0568-73): cmoA, Carboxy-S-adenosyl-L-methionine synthase (B7LPH4; by sequence model)
- Geobacter metallireducens (strain ATCC 53774 / DSM 7210 / GS-15): cmoA, Carboxy-S-adenosyl-L-methionine synthase (Q39SM1; by sequence model)
- Geobacter sp. (strain M21): cmoA, Carboxy-S-adenosyl-L-methionine synthase (C6E228; by sequence model)
- Glaesserella parasuis serovar 5 (strain SH0165) (Haemophilus parasuis): cmoA, Carboxy-S-adenosyl-L-methionine synthase (B8F3G3; by sequence model)
- Haemophilus ducreyi (strain 35000HP / ATCC 700724): cmoA, Carboxy-S-adenosyl-L-methionine synthase (Q7VLX6; by sequence model)
- Haemophilus influenzae (strain 86-028NP): cmoA, Carboxy-S-adenosyl-L-methionine synthase (Q4QNL9; by sequence model)
- Haemophilus influenzae (strain ATCC 51907 / DSM 11121 / KW20 / Rd): cmoA, Carboxy-S-adenosyl-L-methionine synthase (P43985; by sequence model)
- Haemophilus influenzae (strain PittEE): cmoA, Carboxy-S-adenosyl-L-methionine synthase (A5UAG5; by sequence model)
- Haemophilus influenzae (strain PittGG): cmoA, Carboxy-S-adenosyl-L-methionine synthase (A5UGD5; by sequence model)
- Hahella chejuensis (strain KCTC 2396): cmoA, Carboxy-S-adenosyl-L-methionine synthase (Q2SJW0; by sequence model)
- Hamiltonella defensa subsp. Acyrthosiphon pisum (strain 5AT): cmoA, Carboxy-S-adenosyl-L-methionine synthase (C4K5W2; by sequence model)
- Helicobacter acinonychis (strain Sheeba): cmoA, Carboxy-S-adenosyl-L-methionine synthase (Q17YM3; by sequence model)
- Helicobacter hepaticus (strain ATCC 51449 / 3B1): cmoA, Carboxy-S-adenosyl-L-methionine synthase (Q7VF27; by sequence model)
- Helicobacter pylori (strain ATCC 700392 / 26695) (Campylobacter pylori): cmoA, Carboxy-S-adenosyl-L-methionine synthase (O25150; by sequence model)
- Helicobacter pylori (strain DSM 105292 / G27): cmoA, Carboxy-S-adenosyl-L-methionine synthase (B5Z863; by sequence model)
- Helicobacter pylori (strain HPAG1): cmoA, Carboxy-S-adenosyl-L-methionine synthase (Q1CSK1; by sequence model)
- Helicobacter pylori (strain J99 / ATCC 700824) (Campylobacter pylori J99): cmoA, Carboxy-S-adenosyl-L-methionine synthase (Q9ZKE5; by sequence model)
- Helicobacter pylori (strain P12): cmoA, Carboxy-S-adenosyl-L-methionine synthase (B6JMQ6; by sequence model)
- Helicobacter pylori (strain Shi470): cmoA, Carboxy-S-adenosyl-L-methionine synthase (B2UUH2; by sequence model)
- Histophilus somni (strain 129Pt) (Haemophilus somnus): cmoA, Carboxy-S-adenosyl-L-methionine synthase (Q0I3S4; by sequence model)
- Histophilus somni (strain 2336) (Haemophilus somnus): cmoA, Carboxy-S-adenosyl-L-methionine synthase (B0USU1; by sequence model)
- Hydrogenovibrio crunogenus (strain DSM 25203 / XCL-2) (Thiomicrospira crunogena): cmoA, Carboxy-S-adenosyl-L-methionine synthase (Q31JJ7; by sequence model)
- Idiomarina loihiensis (strain ATCC BAA-735 / DSM 15497 / L2-TR): cmoA, Carboxy-S-adenosyl-L-methionine synthase (Q5R0Q6; by sequence model)
- Klebsiella pneumoniae subsp. pneumoniae (strain ATCC 700721 / MGH 78578): cmoA, Carboxy-S-adenosyl-L-methionine synthase (A6TB39; by sequence model)
- Klebsiella variicola (strain 342) (Klebsiella pneumoniae): cmoA, Carboxy-S-adenosyl-L-methionine synthase (B5XPZ6; by sequence model)
- Mannheimia succiniciproducens (strain KCTC 0769BP / MBEL55E): cmoA, Carboxy-S-adenosyl-L-methionine synthase (Q65UP7; by sequence model)
- Marinobacter nauticus (strain ATCC 700491 / DSM 11845 / VT8) (Marinobacter aquaeolei): cmoA, Carboxy-S-adenosyl-L-methionine synthase (A1U4B8; by sequence model)
- Methylococcus capsulatus (strain ATCC 33009 / NCIMB 11132 / Bath): cmoA, Carboxy-S-adenosyl-L-methionine synthase (Q605H3; by sequence model)
- Nautilia profundicola (strain ATCC BAA-1463 / DSM 18972 / AmH): cmoA, Carboxy-S-adenosyl-L-methionine synthase (B9L9I3; by sequence model)
- Nitratiruptor sp. (strain SB155-2): cmoA, Carboxy-S-adenosyl-L-methionine synthase (A6Q429; by sequence model)
- Nitrosococcus oceani (strain ATCC 19707 / BCRC 17464 / JCM 30415 / NCIMB 11848 / C-107): cmoA, Carboxy-S-adenosyl-L-methionine synthase (Q3J7D1; by sequence model)
- Pasteurella multocida (strain Pm70): cmoA, Carboxy-S-adenosyl-L-methionine synthase (Q9CM57; by sequence model)
- Pectobacterium atrosepticum (strain SCRI 1043 / ATCC BAA-672) (Erwinia carotovora subsp. atroseptica): cmoA, Carboxy-S-adenosyl-L-methionine synthase (Q6D483; by sequence model)
- Photobacterium profundum (strain SS9): cmoA, Carboxy-S-adenosyl-L-methionine synthase (Q6LT55; by sequence model)
- Photorhabdus laumondii subsp. laumondii (strain DSM 15139 / CIP 105565 / TT01) (Photorhabdus luminescens subsp. laumondii): cmoA, Carboxy-S-adenosyl-L-methionine synthase (Q7N555; by sequence model)
- Proteus mirabilis (strain HI4320): cmoA, Carboxy-S-adenosyl-L-methionine synthase (B4ETP1; by sequence model)
- Pseudoalteromonas atlantica (strain T6c / ATCC BAA-1087): cmoA, Carboxy-S-adenosyl-L-methionine synthase (Q15NL2; by sequence model)
- Pseudoalteromonas translucida (strain TAC 125): cmoA, Carboxy-S-adenosyl-L-methionine synthase (Q3IIQ4; by sequence model)
- Pseudomonas aeruginosa (strain ATCC 15692 / DSM 22644 / CIP 104116 / JCM 14847 / LMG 12228 / 1C / PRS 101 / PAO1): cmoA, Carboxy-S-adenosyl-L-methionine synthase (Q9I5G3; by sequence model)
- Pseudomonas aeruginosa (strain UCBPP-PA14): cmoA, Carboxy-S-adenosyl-L-methionine synthase (Q02HS7; by sequence model)
- Pseudomonas entomophila (strain DSM 28517 / CCUG 61470 / CECT 7985 / L48): cmoA, Carboxy-S-adenosyl-L-methionine synthase (Q1I5M8; by sequence model)
- Pseudomonas fluorescens (strain ATCC BAA-477 / NRRL B-23932 / Pf-5): cmoA, Carboxy-S-adenosyl-L-methionine synthase (Q4K6X7; by sequence model)
- Pseudomonas fluorescens (strain Pf0-1): cmoA, Carboxy-S-adenosyl-L-methionine synthase (Q3K7D5; by sequence model)
- Pseudomonas fluorescens (strain SBW25): cmoA, Carboxy-S-adenosyl-L-methionine synthase (C3K6Z4; by sequence model)
- Pseudomonas paraeruginosa (strain DSM 24068 / PA7) (Pseudomonas aeruginosa (strain PA7)): cmoA, Carboxy-S-adenosyl-L-methionine synthase (A6VAK1; by sequence model)
- Pseudomonas putida (strain ATCC 47054 / DSM 6125 / CFBP 8728 / NCIMB 11950 / KT2440): cmoA, Carboxy-S-adenosyl-L-methionine synthase (Q88MX7; by sequence model)
- Pseudomonas putida (strain ATCC 700007 / DSM 6899 / JCM 31910 / BCRC 17059 / LMG 24140 / F1): cmoA, Carboxy-S-adenosyl-L-methionine synthase (A5W8E4; by sequence model)
- Pseudomonas putida (strain GB-1): cmoA, Carboxy-S-adenosyl-L-methionine synthase (B0KV19; by sequence model)
- Pseudomonas putida (strain W619): cmoA, Carboxy-S-adenosyl-L-methionine synthase (B1J4E5; by sequence model)
- Pseudomonas savastanoi pv. phaseolicola (strain 1448A / Race 6) (Pseudomonas syringae pv. phaseolicola (strain 1448A / Race 6)): cmoA, Carboxy-S-adenosyl-L-methionine synthase (Q48EV8; by sequence model)
- Pseudomonas syringae pv. syringae (strain B728a): cmoA, Carboxy-S-adenosyl-L-methionine synthase (Q4ZPE6; by sequence model)
- Pseudomonas syringae pv. tomato (strain ATCC BAA-871 / DC3000): cmoA, Carboxy-S-adenosyl-L-methionine synthase (Q87XG6; by sequence model)
- Psychrobacter arcticus (strain DSM 17307 / VKM B-2377 / 273-4): cmoA, Carboxy-S-adenosyl-L-methionine synthase (Q4FQB1; by sequence model)
- Psychrobacter cryohalolentis (strain ATCC BAA-1226 / DSM 17306 / VKM B-2378 / K5): cmoA, Carboxy-S-adenosyl-L-methionine synthase (Q1Q8I4; by sequence model)
- Psychrobacter sp. (strain PRwf-1): cmoA, Carboxy-S-adenosyl-L-methionine synthase (A5WC54; by sequence model)
- Psychromonas ingrahamii (strain DSM 17664 / CCUG 51855 / 37): cmoA, Carboxy-S-adenosyl-L-methionine synthase (A1SST5; by sequence model)
- Ruthia magnifica subsp. Calyptogena magnifica: cmoA, Carboxy-S-adenosyl-L-methionine synthase (A1AXI6; by sequence model)
- Saccharophagus degradans (strain 2-40 / ATCC 43961 / DSM 17024): cmoA, Carboxy-S-adenosyl-L-methionine synthase (Q21JL6; by sequence model)
- Salmonella agona (strain SL483): cmoA, Carboxy-S-adenosyl-L-methionine synthase (B5F3I5; by sequence model)
- Salmonella arizonae (strain ATCC BAA-731 / CDC346-86 / RSK2980): cmoA, Carboxy-S-adenosyl-L-methionine synthase (A9MNC8; by sequence model)
- Salmonella choleraesuis (strain SC-B67): cmoA, Carboxy-S-adenosyl-L-methionine synthase (Q57N92; by sequence model)
- Salmonella dublin (strain CT_02021853): cmoA, Carboxy-S-adenosyl-L-methionine synthase (B5FSM6; by sequence model)
- Salmonella enteritidis PT4 (strain P125109): cmoA, Carboxy-S-adenosyl-L-methionine synthase (B5R146; by sequence model)
- Salmonella gallinarum (strain 287/91 / NCTC 13346): cmoA, Carboxy-S-adenosyl-L-methionine synthase (B5R8D2; by sequence model)
- Salmonella heidelberg (strain SL476): cmoA, Carboxy-S-adenosyl-L-methionine synthase (B4T803; by sequence model)
- Salmonella newport (strain SL254): cmoA, Carboxy-S-adenosyl-L-methionine synthase (B4SVF5; by sequence model)
- Salmonella paratyphi A (strain AKU_12601): cmoA, Carboxy-S-adenosyl-L-methionine synthase (B5BH50; by sequence model)
- Salmonella paratyphi A (strain ATCC 9150 / SARB42): cmoA, Carboxy-S-adenosyl-L-methionine synthase (Q5PMY8; by sequence model)
- Salmonella paratyphi B (strain ATCC BAA-1250 / SPB7): cmoA, Carboxy-S-adenosyl-L-methionine synthase (A9MUB4; by sequence model)
- Salmonella paratyphi C (strain RKS4594): cmoA, Carboxy-S-adenosyl-L-methionine synthase (C0Q2E4; by sequence model)
- Salmonella schwarzengrund (strain CVM19633): cmoA, Carboxy-S-adenosyl-L-methionine synthase (B4TYS8; by sequence model)
- Salmonella typhi: cmoA, Carboxy-S-adenosyl-L-methionine synthase (Q8XFX8; by sequence model)
- Salmonella typhimurium (strain LT2 / SGSC1412 / ATCC 700720): cmoA, Carboxy-S-adenosyl-L-methionine synthase (Q7CQC4; by sequence model)
- Serratia proteamaculans (strain 568): cmoA, Carboxy-S-adenosyl-L-methionine synthase (A8GFJ7; by sequence model)
- Shewanella amazonensis (strain ATCC BAA-1098 / SB2B): cmoA, Carboxy-S-adenosyl-L-methionine synthase (A1S6P4; by sequence model)
- Shewanella baltica (strain OS155 / ATCC BAA-1091): cmoA, Carboxy-S-adenosyl-L-methionine synthase (A3D475; by sequence model)
- Shewanella baltica (strain OS185): cmoA, Carboxy-S-adenosyl-L-methionine synthase (A6WNQ8; by sequence model)
- Shewanella baltica (strain OS195): cmoA, Carboxy-S-adenosyl-L-methionine synthase (A9L3I3; by sequence model)
- Shewanella baltica (strain OS223): cmoA, Carboxy-S-adenosyl-L-methionine synthase (B8EA69; by sequence model)
- Shewanella denitrificans (strain OS217 / ATCC BAA-1090 / DSM 15013): cmoA, Carboxy-S-adenosyl-L-methionine synthase (Q12N04; by sequence model)
- Shewanella frigidimarina (strain NCIMB 400): cmoA, Carboxy-S-adenosyl-L-methionine synthase (Q081N3; by sequence model)
- Shewanella halifaxensis (strain HAW-EB4): cmoA, Carboxy-S-adenosyl-L-methionine synthase (B0TSA1; by sequence model)
- Shewanella loihica (strain ATCC BAA-1088 / PV-4): cmoA, Carboxy-S-adenosyl-L-methionine synthase (A3QEP9; by sequence model)
- Shewanella oneidensis (strain ATCC 700550 / JCM 31522 / CIP 106686 / LMG 19005 / NCIMB 14063 / MR-1): cmoA, Carboxy-S-adenosyl-L-methionine synthase (Q8EEE7; by sequence model)
- Shewanella pealeana (strain ATCC 700345 / ANG-SQ1): cmoA, Carboxy-S-adenosyl-L-methionine synthase (A8H551; by sequence model)
- Shewanella piezotolerans (strain WP3 / JCM 13877): cmoA, Carboxy-S-adenosyl-L-methionine synthase (B8CNX5; by sequence model)
- Shewanella putrefaciens (strain CN-32 / ATCC BAA-453): cmoA, Carboxy-S-adenosyl-L-methionine synthase (A4Y6S3; by sequence model)
- Shewanella sediminis (strain HAW-EB3): cmoA, Carboxy-S-adenosyl-L-methionine synthase (A8FUW4; by sequence model)
- Shewanella sp. (strain ANA-3): cmoA, Carboxy-S-adenosyl-L-methionine synthase (A0KWL3; by sequence model)
- Shewanella sp. (strain MR-4): cmoA, Carboxy-S-adenosyl-L-methionine synthase (Q0HIZ7; by sequence model)
- Shewanella sp. (strain MR-7): cmoA, Carboxy-S-adenosyl-L-methionine synthase (Q0HUY5; by sequence model)
- Shewanella sp. (strain W3-18-1): cmoA, Carboxy-S-adenosyl-L-methionine synthase (A1RJQ8; by sequence model)
- Shewanella woodyi (strain ATCC 51908 / MS32): cmoA, Carboxy-S-adenosyl-L-methionine synthase (B1KHG9; by sequence model)
- Shigella boydii serotype 18 (strain CDC 3083-94 / BS512): cmoA, Carboxy-S-adenosyl-L-methionine synthase (B2U4X1; by sequence model)
- Shigella boydii serotype 4 (strain Sb227): cmoA, Carboxy-S-adenosyl-L-methionine synthase (Q322I9; by sequence model)
- Shigella dysenteriae serotype 1 (strain Sd197): cmoA, Carboxy-S-adenosyl-L-methionine synthase (Q32H79; by sequence model)
- Shigella flexneri: cmoA, Carboxy-S-adenosyl-L-methionine synthase (Q83KQ5; by sequence model)
- Shigella flexneri serotype 5b (strain 8401): cmoA, Carboxy-S-adenosyl-L-methionine synthase (Q0T3Q8; by sequence model)
- Shigella sonnei (strain Ss046): cmoA, Carboxy-S-adenosyl-L-methionine synthase (Q3Z2P6; by sequence model)
- Sodalis glossinidius (strain morsitans): cmoA, Carboxy-S-adenosyl-L-methionine synthase (Q2NTJ7; by sequence model)
- Staphylococcus epidermidis (strain ATCC 35984 / DSM 28319 / BCRC 17069 / CCUG 31568 / BM 3577 / RP62A): cmoA, Carboxy-S-adenosyl-L-methionine synthase (Q5HMV4; by sequence model)
- Stutzerimonas stutzeri (strain A1501) (Pseudomonas stutzeri): cmoA, Carboxy-S-adenosyl-L-methionine synthase (A4VIY2; by sequence model)
- Sulfurimonas denitrificans (strain ATCC 33889 / DSM 1251) (Thiomicrospira denitrificans (strain ATCC 33889 / DSM 1251)): cmoA, Carboxy-S-adenosyl-L-methionine synthase (Q30T90; by sequence model)
- Sulfurovum sp. (strain NBC37-1): cmoA, Carboxy-S-adenosyl-L-methionine synthase (A6Q7G6; by sequence model)
- Syntrophotalea carbinolica (strain DSM 2380 / NBRC 103641 / GraBd1) (Pelobacter carbinolicus): cmoA, Carboxy-S-adenosyl-L-methionine synthase (Q3A8E8; by sequence model)
- Trichlorobacter lovleyi (strain ATCC BAA-1151 / DSM 17278 / SZ) (Geobacter lovleyi): cmoA, Carboxy-S-adenosyl-L-methionine synthase (B3E6X7; by sequence model)
- Trichodesmium erythraeum (strain IMS101): cmoA, Carboxy-S-adenosyl-L-methionine synthase (Q119M3; by sequence model)
- Vibrio atlanticus (strain LGP32) (Vibrio splendidus (strain Mel32)): cmoA, Carboxy-S-adenosyl-L-methionine synthase (B7VMH8; by sequence model)
- Vibrio campbellii (strain ATCC BAA-1116): cmoA, Carboxy-S-adenosyl-L-methionine synthase (A7N1I9; by sequence model)
- Vibrio cholerae serotype O1 (strain ATCC 39315 / El Tor Inaba N16961): cmoA, Carboxy-S-adenosyl-L-methionine synthase (Q9KSU2; by sequence model)
- Vibrio cholerae serotype O1 (strain ATCC 39541 / Classical Ogawa 395 / O395): cmoA, Carboxy-S-adenosyl-L-methionine synthase (A5F278; by sequence model)
- Vibrio cholerae serotype O1 (strain M66-2): cmoA, Carboxy-S-adenosyl-L-methionine synthase (C3LLL0; by sequence model)
- Vibrio parahaemolyticus serotype O3:K6 (strain RIMD 2210633): cmoA, Carboxy-S-adenosyl-L-methionine synthase (Q87QV4; by sequence model)
- Vibrio vulnificus (strain CMCP6): cmoA, Carboxy-S-adenosyl-L-methionine synthase (Q8DAN9; by sequence model)
- Vibrio vulnificus (strain YJ016): cmoA, Carboxy-S-adenosyl-L-methionine synthase (Q7MJ72; by sequence model)
- Wolinella succinogenes (strain ATCC 29543 / DSM 1740 / CCUG 13145 / JCM 31913 / LMG 7466 / NCTC 11488 / FDC 602W) (Vibrio succinogenes): cmoA, Carboxy-S-adenosyl-L-methionine synthase (Q7MSC3; by sequence model)
- Yersinia enterocolitica serotype O:8 / biotype 1B (strain NCTC 13174 / 8081): cmoA, Carboxy-S-adenosyl-L-methionine synthase (A1JRM2; by sequence model)
- Yersinia pestis: cmoA, Carboxy-S-adenosyl-L-methionine synthase (Q7CIB7; by sequence model)
- Yersinia pestis (strain Pestoides F): cmoA, Carboxy-S-adenosyl-L-methionine synthase (A4TJK8; by sequence model)
- Yersinia pestis bv. Antiqua (strain Angola): cmoA, Carboxy-S-adenosyl-L-methionine synthase (A9QYY1; by sequence model)
- Yersinia pestis bv. Antiqua (strain Antiqua): cmoA, Carboxy-S-adenosyl-L-methionine synthase (Q1C823; by sequence model)
- Yersinia pestis bv. Antiqua (strain Nepal516): cmoA, Carboxy-S-adenosyl-L-methionine synthase (Q1CJH3; by sequence model)
- Yersinia pseudotuberculosis serotype I (strain IP32953): cmoA2, Carboxy-S-adenosyl-L-methionine synthase 2 (Q66AU7; by sequence model); cmoA1, Carboxy-S-adenosyl-L-methionine synthase 1 (Q66B88; by sequence model)
- Yersinia pseudotuberculosis serotype IB (strain PB1/+): cmoA1, Carboxy-S-adenosyl-L-methionine synthase 1 (B2K217; by sequence model); cmoA2, Carboxy-S-adenosyl-L-methionine synthase 2 (B2K316; by sequence model)
- Yersinia pseudotuberculosis serotype O:1b (strain IP 31758): cmoA, Carboxy-S-adenosyl-L-methionine synthase (A7FID3; by sequence model)
- Yersinia pseudotuberculosis serotype O:3 (strain YPIII): cmoA, Carboxy-S-adenosyl-L-methionine synthase (B1JLL8; by sequence model)

Literature: PMID:23676670
